Possible Homo sapiens genes, matched automatically to the figure's text: REL, NFKB2, ICAM1, CCL2, RELA, RELB, NFKB1, TNF

Caption: Schematic diagram of the proposed inflammatory cytokines signaling pathway in ANG/HS hypertension.
Paper: Chemokine Receptor CCR2b Inhibition Provides Renal Protection in Angiotensin II-Salt Hypertension. Ahmed A. Elmarakby, et al. Hypertension. ;50(6):1069-1076. PMC2491337, F9
Pathway figure: Schematic diagram of the proposed inflammatory cytokines signaling pathway in ANG/HS hypertension
